MNXR146931: polyribonucleotide ligase (cyclizing, AMP-forming)

Reaction: diphosphate + RNA(circular) + AMP = ATP + RNA
Not balanced or not checked.
Compounds:
- diphosphate (MNXM11; chebi:33019), HO7P2, charge -3, SMILES [H]OP(=O)([O-])OP(=O)([O-])[O-]
- RNA(circular) (MNXM727868; seedM:cpd12017)
- AMP (MNXM728294; chebi:456215), C10H12N5O7P, charge -2, SMILES NC1=NC=NC2=C1N=CN2[C@@H]1O[C@H](COP(=O)([O-])[O-])[C@@H](O)[C@H]1O
- ATP (MNXM3; chebi:30616), C10H12N5O13P3, charge -4, SMILES NC1=NC=NC2=C1N=CN2[C@@H]1O[C@H](COP(=O)([O-])OP(=O)([O-])OP(=O)([O-])[O-])[C@@H](O)[C@H]1O
- RNA (MNXM90337; keggC:C00046), C15H26O19P3*3, charge 0, SMILES [*][C@@H]1O[C@H](COP(=O)(O)O[C@H]2[C@@H](O)[C@H]([*])O[C@@H]2COP(=O)(O)O[C@H]2[C@@H](O)[C@H]([*])O[C@@H]2COP(=O)(O)O)[C@@H](O)[C@H]1O
EC numbers: 6.5.1.3 (RNA ligase (ATP))

The same reaction in each source database:
- ModelSEED rxn05841 (polyribonucleotide ligase (cyclizing, AMP-forming); (Ribonucleotide)n:(Ribonucleotide)m ligase(AMP-forming); R00436): ATP + RNA = PPi + AMP + H+ + RNA(circular)
